# RRBP1
Organism: Homo sapiens
Identifier: Q9P2E9
Protein name: Ribosome-binding protein 1

Regulation collected from pathway and interaction resources:
1. PRKD2 (Serine/threonine-protein kinase D2) acts on RRBP1 [PhosphoPoint, SPIKE; PMID 15231748]
2. AR (Androgen receptor) regulates transcription of RRBP1 [HTRIdb; PMID 20610535]
3. Binding partners, no direction known: ATF7IP [HPRD, SPIKE; PMID 15231748]; SMAD9 [HPRD, SPIKE; PMID 15231748]

Intercellular roles and location: intracellular, transmembrane